Transport Inner Membrane in an organism that the file does not name (part 1 of 2)
Subsystem of OptFlux repository model iCA1273, a genome-scale metabolic model of an organism that the file does not name. It holds 297 reactions and 222 genes.

1. 1 2 diacylglycerol transport via flipping periplasm to cytoplasm n C120 (12DGR120tipp)
   1 2 Diacyl sn glycerol didodecanoyl n C12 0 [periplasm] => 1 2 Diacyl sn glycerol didodecanoyl n C12 0 [cytosol]

2. 1 2 diacylglycerol transport via flipping periplasm to cytoplasm n C140 (12DGR140tipp)
   1 2 Diacyl sn glycerol ditetradecanoyl n C14 0 [periplasm] => 1 2 Diacyl sn glycerol ditetradecanoyl n C14 0 [cytosol]

3. 1 2 diacylglycerol transport via flipping periplasm to cytoplasm n C141 (12DGR141tipp)
   1 2 Diacyl sn glycerol ditetradec 7 enoyl n C14 1 [periplasm] => 1 2 Diacyl sn glycerol ditetradec 7 enoyl n C14 1 [cytosol]

4. 1 2 diacylglycerol transport via flipping periplasm to cytoplasm n C160 (12DGR160tipp)
   1 2 Diacyl sn glycerol dihexadecanoyl n C16 0 [periplasm] => 1 2 Diacyl sn glycerol dihexadecanoyl n C16 0 [cytosol]

5. 1 2 diacylglycerol transport via flipping periplasm to cytoplasm n C161 (12DGR161tipp)
   1 2 Diacyl sn glycerol dihexadec 9 enoyl n C16 1 [periplasm] => 1 2 Diacyl sn glycerol dihexadec 9 enoyl n C16 1 [cytosol]

6. 1 2 diacylglycerol transport via flipping periplasm to cytoplasm n C180 (12DGR180tipp)
   1 2 Diacyl sn glycerol dioctadecanoyl n C18 0 [periplasm] => 1 2 Diacyl sn glycerol dioctadecanoyl n C18 0 [cytosol]

7. 1 2 diacylglycerol transport via flipping periplasm to cytoplasm n C181 (12DGR181tipp)
   1 2 Diacyl sn glycerol dioctadec 11 enoyl n C18 1 [periplasm] => 1 2 Diacyl sn glycerol dioctadec 11 enoyl n C18 1 [cytosol]

8. R Propane 1 2 diol facilitated transport periplasm (12PPDRtpp)
   R Propane 1 2 diol [periplasm] <=> R Propane 1 2 diol [cytosol]

9. S Propane 1 2 diol facilitated transport periplasm (12PPDStpp)
   S Propane 1 2 diol [periplasm] <=> S Propane 1 2 diol [cytosol]

10. 1 4 alpha D glucan transport via ABC system periplasm (14GLUCANabcpp)
   1 4 alpha D glucan [periplasm] + ATP [cytosol] + H2O [cytosol] => 1 4 alpha D glucan [cytosol] + ADP [cytosol] + H+ [cytosol] + Phosphate [cytosol]
   Genes: ECW_m4397 and ECW_m4396 and ECW_m4395 and ECW_m4399

11. 2 3 diaminopropionate transport in via proton symport (23DAPPAt2pp)
   2 3 diaminopropionate [periplasm] + H+ [periplasm] => 2 3 diaminopropionate [cytosol] + H+ [cytosol]

12. 2 Acyl sn glycero 3 phosphatidate n C120 transporter via facilitated diffusion periplasm (2AGPA120tipp)
   2 dodecanoyl sn glycerol 3 phosphate [periplasm] => 2 dodecanoyl sn glycerol 3 phosphate [cytosol]
   Genes: ECW_m3078

13. 2 Acyl sn glycero 3 phosphatidate n C140 transporter via facilitated diffusion periplasm (2AGPA140tipp)
   2 tetradecanoyl sn glycerol 3 phosphate [periplasm] => 2 tetradecanoyl sn glycerol 3 phosphate [cytosol]
   Genes: ECW_m3078

14. 2 Acyl sn glycero 3 phosphatidate n C141 transporter via facilitated diffusion periplasm (2AGPA141tipp)
   2 tetradec 7 enoyl sn glycerol 3 phosphate [periplasm] => 2 tetradec 7 enoyl sn glycerol 3 phosphate [cytosol]
   Genes: ECW_m3078

15. 2 Acyl sn glycero 3 phosphatidate n C160 transporter via facilitated diffusion periplasm (2AGPA160tipp)
   2 hexadecanoyl sn glycerol 3 phosphate [periplasm] => 2 hexadecanoyl sn glycerol 3 phosphate [cytosol]
   Genes: ECW_m3078

16. 2 Acyl sn glycero 3 phosphatidate n C161 transporter via facilitated diffusion periplasm (2AGPA161tipp)
   2 hexadec 9 enoyl sn glycerol 3 phosphate [periplasm] => 2 hexadec 9 enoyl sn glycerol 3 phosphate [cytosol]
   Genes: ECW_m3078

17. 2 Acyl sn glycero 3 phosphatidate n C180 transporter via facilitated diffusion periplasm (2AGPA180tipp)
   2 octadecanoyl sn glycerol 3 phosphate [periplasm] => 2 octadecanoyl sn glycerol 3 phosphate [cytosol]
   Genes: ECW_m3078

18. 2 Acyl sn glycero 3 phosphatidate n C181 transporter via facilitated diffusion periplasm (2AGPA181tipp)
   2 octadec 11 enoyl sn glycerol 3 phosphate [periplasm] => 2 octadec 11 enoyl sn glycerol 3 phosphate [cytosol]
   Genes: ECW_m3078

19. 2 Acyl sn glycero 3 phosphoethanolamine n C120 transporter via facilitated diffusion periplasm (2AGPE120tipp)
   2 Acyl sn glycero 3 phosphoethanolamine n C12 0 [periplasm] => 2 Acyl sn glycero 3 phosphoethanolamine n C12 0 [cytosol]
   Genes: ECW_m3078

20. 2 Acyl sn glycero 3 phosphoethanolamine n C140 transporter via facilitated diffusion periplasm (2AGPE140tipp)
   2 Acyl sn glycero 3 phosphoethanolamine n C14 0 [periplasm] => 2 Acyl sn glycero 3 phosphoethanolamine n C14 0 [cytosol]
   Genes: ECW_m3078

21. 2 Acyl sn glycero 3 phosphoethanolamine n C141 transporter via facilitated diffusion periplasm (2AGPE141tipp)
   2 Acyl sn glycero 3 phosphoethanolamine n C14 1 [periplasm] => 2 Acyl sn glycero 3 phosphoethanolamine n C14 1 [cytosol]
   Genes: ECW_m3078

22. 2 Acyl sn glycero 3 phosphoethanolamine n C160 transporter via facilitated diffusion periplasm (2AGPE160tipp)
   2 Acyl sn glycero 3 phosphoethanolamine n C16 0 [periplasm] => 2 Acyl sn glycero 3 phosphoethanolamine n C16 0 [cytosol]
   Genes: ECW_m3078

23. 2 Acyl sn glycero 3 phosphoethanolamine n C161 transporter via facilitated diffusion periplasm (2AGPE161tipp)
   2 Acyl sn glycero 3 phosphoethanolamine n C16 1 [periplasm] => 2 Acyl sn glycero 3 phosphoethanolamine n C16 1 [cytosol]
   Genes: ECW_m3078

24. 2 Acyl sn glycero 3 phosphoethanolamine n C180 transporter via facilitated diffusion periplasm (2AGPE180tipp)
   2 Acyl sn glycero 3 phosphoethanolamine n C18 0 [periplasm] => 2 Acyl sn glycero 3 phosphoethanolamine n C18 0 [cytosol]
   Genes: ECW_m3078

25. 2 Acyl sn glycero 3 phosphoethanolamine n C181 transporter via facilitated diffusion periplasm (2AGPE181tipp)
   2 Acyl sn glycero 3 phosphoethanolamine n C18 1 [periplasm] => 2 Acyl sn glycero 3 phosphoethanolamine n C18 1 [cytosol]
   Genes: ECW_m3078

26. 2 Acyl sn glycero 3 phosphoglycerol n C120 transporter via facilitated diffusion periplasm (2AGPG120tipp)
   2 Acyl sn glycero 3 phosphoglycerol n C12 0 [periplasm] => 2 Acyl sn glycero 3 phosphoglycerol n C12 0 [cytosol]
   Genes: ECW_m3078

27. 2 Acyl sn glycero 3 phosphoglycerol n C140 transporter via facilitated diffusion periplasm (2AGPG140tipp)
   2 Acyl sn glycero 3 phosphoglycerol n C14 0 [periplasm] => 2 Acyl sn glycero 3 phosphoglycerol n C14 0 [cytosol]
   Genes: ECW_m3078

28. 2 Acyl sn glycero 3 phosphoglycerol n C141 transporter via facilitated diffusion periplasm (2AGPG141tipp)
   2 Acyl sn glycero 3 phosphoglycerol n C14 1 [periplasm] => 2 Acyl sn glycero 3 phosphoglycerol n C14 1 [cytosol]
   Genes: ECW_m3078

29. 2 Acyl sn glycero 3 phosphoglycerol n C160 transporter via facilitated diffusion periplasm (2AGPG160tipp)
   2 Acyl sn glycero 3 phosphoglycerol n C16 0 [periplasm] => 2 Acyl sn glycero 3 phosphoglycerol n C16 0 [cytosol]
   Genes: ECW_m3078

30. 2 Acyl sn glycero 3 phosphoglycerol n C161 transporter via facilitated diffusion periplasm (2AGPG161tipp)
   2 Acyl sn glycero 3 phosphoglycerol n C16 1 [periplasm] => 2 Acyl sn glycero 3 phosphoglycerol n C16 1 [cytosol]
   Genes: ECW_m3078

31. 2 Acyl sn glycero 3 phosphoglycerol n C180 transporter via facilitated diffusion periplasm (2AGPG180tipp)
   2 Acyl sn glycero 3 phosphoglycerol n C18 0 [periplasm] => 2 Acyl sn glycero 3 phosphoglycerol n C18 0 [cytosol]
   Genes: ECW_m3078

32. 2 Acyl sn glycero 3 phosphoglycerol n C181 transporter via facilitated diffusion periplasm (2AGPG181tipp)
   2 Acyl sn glycero 3 phosphoglycerol n C18 1 [periplasm] => 2 Acyl sn glycero 3 phosphoglycerol n C18 1 [cytosol]
   Genes: ECW_m3078

33. 5 Dehydro D gluconate transport via proton symport reversible periplasm (5DGLCNt2rpp)
   5 Dehydro D gluconate [periplasm] + H+ [periplasm] <=> 5 Dehydro D gluconate [cytosol] + H+ [cytosol]
   Genes: ECW_m4625

34. acetaldehyde reversible transport periplasm (ACALDtpp)
   Acetaldehyde [periplasm] <=> Acetaldehyde [cytosol]
   Genes: none (spontaneous)

35. N Acetyl D glucosamine transport via PEPPyr PTS periplasm (ACGAptspp)
   N Acetyl D glucosamine [periplasm] + Phosphoenolpyruvate [cytosol] => N Acetyl D glucosamine 6 phosphate [cytosol] + Pyruvate [cytosol]
   Genes: (ECW_m2646 and ECW_m1209 and ECW_m2644 and ECW_m2645) or (ECW_m0730 and ECW_m2644 and ECW_m2645)

36. pyruvate reversible transport via proton symport periplasm (PYRt2rpp)
   H+ [periplasm] + Pyruvate [periplasm] <=> H+ [cytosol] + Pyruvate [cytosol]

37. N acetyl D mannosamine transport via PTS periplasm (ACMANAptspp)
   N Acetyl D mannosamine [periplasm] + Phosphoenolpyruvate [cytosol] => N Acetyl D mannosamine 6 phosphate [cytosol] + Pyruvate [cytosol]
   Genes: ECW_m1987 and ECW_m1988 and ECW_m1989 and ECW_m2644 and ECW_m2645

38. N acetylmuramate transport via PEPPyr PTS periplasm (ACMUMptspp)
   N Acetylmuramate [periplasm] + Phosphoenolpyruvate [cytosol] => N acetylmuramate 6 phosphate [cytosol] + Pyruvate [cytosol]
   Genes: ECW_m2646 and ECW_m2657 and ECW_m2644 and ECW_m2645

39. N acetylneuraminate proton symport periplasm (ACNAMt2pp)
   N Acetylneuraminate [periplasm] + H+ [periplasm] => N Acetylneuraminate [cytosol] + H+ [cytosol]
   Genes: ECW_m3491

40. O Acetyl L serine export via facilitated transport (ACSERtpp)
   O Acetyl L serine [cytosol] => O Acetyl L serine [periplasm]
   Genes: ECW_m2807 or ECW_m1668

41. acetate reversible transport via proton symport periplasm (ACt2rpp)
   Acetate [periplasm] + H+ [periplasm] <=> Acetate [cytosol] + H+ [cytosol]

42. NaAcetate symport periplasm (ACt4pp)
   Acetate [periplasm] + Sodium [periplasm] => Acetate [cytosol] + Sodium [cytosol]
   Genes: ECW_m4433

43. adenine transport via proton symport reversible periplasm (ADEt2rpp)
   Adenine [periplasm] + H+ [periplasm] <=> Adenine [cytosol] + H+ [cytosol]
   Genes: ECW_m3931

44. adenosine transport in via proton symport periplasm (ADNt2pp)
   Adenosine [periplasm] + H+ [periplasm] => Adenosine [cytosol] + H+ [cytosol]
   Genes: ECW_m3222 or ECW_m2625

45. Adenosylcobalamin transport via ABC system periplasm (ADOCBLabcpp)
   Adenosylcobalamin [periplasm] + ATP [cytosol] + H2O [cytosol] => Adenosylcobalamin [cytosol] + ADP [cytosol] + H+ [cytosol] + Phosphate [cytosol]
   Genes: ECW_m1880 and ECW_m1878 and ECW_m0155

46. 2 oxoglutarate reversible transport via symport periplasm (AKGt2rpp)
   2 Oxoglutarate [periplasm] + H+ [periplasm] <=> 2 Oxoglutarate [cytosol] + H+ [cytosol]
   Genes: ECW_m2816

47. D alanyl D alanine DalaDala transport via ABC system periplasm (ALAALAabcpp)
   D Alanyl D alanine [periplasm] + ATP [cytosol] + H2O [cytosol] => ADP [cytosol] + D Alanyl D alanine [cytosol] + H+ [cytosol] + Phosphate [cytosol]
   Genes: (ECW_m1615 and ECW_m1614 and ECW_m1613 and ECW_m1612 and ECW_m1611) or (ECW_m3810 and ECW_m3809 and ECW_m3808 and ECW_m3807 and ECW_m3806)

48. L alanine transport via ABC system periplasm (ALAabcpp)
   L Alanine [periplasm] + ATP [cytosol] + H2O [cytosol] => ADP [cytosol] + L Alanine [cytosol] + H+ [cytosol] + Phosphate [cytosol]
   Genes: ECW_m3713 and ECW_m3714 and ECW_m3716 and ECW_m3721 and ECW_m3715

49. L alanine transport in via proton symport periplasm (ALAt2pp)
   L Alanine [periplasm] + H+ [periplasm] => L Alanine [cytosol] + H+ [cytosol]
   Genes: ECW_m4572

50. L alanine transport in via sodium symport periplasm (ALAt4pp)
   L Alanine [periplasm] + Sodium [periplasm] => L Alanine [cytosol] + Sodium [cytosol]
   Genes: ECW_m0008

51. allantoin transport in via proton symport periplasm (ALLTNt2rpp)
   Allantoin [periplasm] + H+ [periplasm] <=> Allantoin [cytosol] + H+ [cytosol]
   Genes: ECW_m0582

52. aerobactin transport via ABC system periplasm (ARBTNabcpp)
   Aerobactin [periplasm] + ATP [cytosol] + H2O [cytosol] => ADP [cytosol] + Aerobactin [cytosol] + H+ [cytosol] + Phosphate [cytosol]
   Genes: ECW_m0150 and ECW_m0148 and ECW_m0149

53. L asparagine transport via ABC system periplasm (ASNabcpp)
   L Asparagine [periplasm] + ATP [cytosol] + H2O [cytosol] => ADP [cytosol] + L Asparagine [cytosol] + H+ [cytosol] + Phosphate [cytosol]

54. L asparagine reversible transport via proton symport periplasm (ASNt2rpp)
   L Asparagine [periplasm] + H+ [periplasm] <=> L Asparagine [cytosol] + H+ [cytosol]
   Genes: ECW_m1581

55. arsenite efflux via ATP hydrolysis periplasm (ASO3t8pp), EC 3.6.3.16
   arsenite [cytosol] + ATP [cytosol] + H2O [cytosol] => ADP [cytosol] + arsenite [periplasm] + H+ [cytosol] + Phosphate [cytosol]
   Genes: ECW_m3762

56. L aspartate transport via ABC system periplasm (ASPabcpp), EC 3.6.3.21
   L Aspartate [periplasm] + ATP [cytosol] + H2O [cytosol] => ADP [cytosol] + L Aspartate [cytosol] + H+ [cytosol] + Phosphate [cytosol]
   Genes: ECW_m0710 and ECW_m0708 and ECW_m0707 and ECW_m0706

57. Aspartate transport via proton symport 2 H periplasm (ASPt2_2pp)
   L Aspartate [periplasm] + 2 H+ [periplasm] => L Aspartate [cytosol] + 2 H+ [cytosol]
   Genes: ECW_m3791

58. L asparate transport via proton symport 3 H periplasm (ASPt2_3pp)
   L Aspartate [periplasm] + 3 H+ [periplasm] => L Aspartate [cytosol] + 3 H+ [cytosol]
   Genes: ECW_m4499 or ECW_m4483

59. L aspartate transport in via proton symport periplasm (ASPt2pp)
   L Aspartate [periplasm] + H+ [periplasm] => L Aspartate [cytosol] + H+ [cytosol]
   Genes: ECW_m4443

60. beta alanine transport in via proton symport periplasm (BALAt2pp)
   beta Alanine [periplasm] + H+ [periplasm] => beta Alanine [cytosol] + H+ [cytosol]
   Genes: ECW_m4572

61. butanesulfonate transport via ABC system periplasm (BUTSO3abcpp)
   ATP [cytosol] + butanesulfonate [periplasm] + H2O [cytosol] => ADP [cytosol] + butanesulfonate [cytosol] + H+ [cytosol] + Phosphate [cytosol]
   Genes: (ECW_m1046 and ECW_m1043 and ECW_m1044) or (ECW_m0439 and ECW_m0440 and ECW_m0441)

62. Cobinamide transport via ABC system uptake periplasm (CBIuabcpp), EC 3.6.3.33
   ATP [cytosol] + Cobinamide [periplasm] + H2O [cytosol] => ADP [cytosol] + Cobinamide [cytosol] + H+ [cytosol] + Phosphate [cytosol]
   Genes: ECW_m1880 and ECW_m1878 and ECW_m0155

63. Cob 1 alamin transport via ABC system periplasm (CBL1abcpp), EC 3.6.3.33
   ATP [cytosol] + Cob I alamin [periplasm] + H2O [cytosol] => ADP [cytosol] + Cob I alamin [cytosol] + H+ [cytosol] + Phosphate [cytosol]
   Genes: ECW_m1880 and ECW_m1878 and ECW_m0155

64. L Cysteinylglycine Cys Gly transport via ABC system periplasm (CGLYabcpp)
   ATP [cytosol] + Cys Gly [periplasm] + H2O [cytosol] => ADP [cytosol] + Cys Gly [cytosol] + H+ [cytosol] + Phosphate [cytosol]
   Genes: ECW_m3810 and ECW_m3809 and ECW_m3808 and ECW_m3807 and ECW_m3806

65. choline transport via ABC system periplasm (CHLabcpp)
   ATP [cytosol] + Choline [periplasm] + H2O [cytosol] => ADP [cytosol] + Choline [cytosol] + H+ [cytosol] + Phosphate [cytosol]
   Genes: ECW_m2330 and ECW_m2331 and ECW_m2332 and ECW_m2333

66. choline transport via proton symport periplasm (CHLt2pp)
   Choline [periplasm] + H+ [periplasm] => Choline [cytosol] + H+ [cytosol]
   Genes: ECW_m0388 or ECW_m1970

67. CO2 transporter via diffusion periplasm (CO2tpp)
   CO2 [periplasm] <=> CO2 [cytosol]
   Genes: none (spontaneous)

68. coprogen transport via ABC system periplasm (CPGNabcpp)
   ATP [cytosol] + coprogen [periplasm] + H2O [cytosol] => ADP [cytosol] + coprogen [cytosol] + H+ [cytosol] + Phosphate [cytosol]
   Genes: ECW_m0150 and ECW_m0148 and ECW_m0149

69. L carnitine transport via ABC system periplasm (CRNabcpp)
   ATP [cytosol] + L Carnitine [periplasm] + H2O [cytosol] => ADP [cytosol] + L Carnitine [cytosol] + H+ [cytosol] + Phosphate [cytosol]
   Genes: ECW_m2874 and ECW_m2875 and ECW_m2876

70. L carnitine outward transport H antiport (CRNt2rpp)
   L Carnitine [periplasm] + H+ [periplasm] <=> L Carnitine [cytosol] + H+ [cytosol]
   Genes: ECW_m4471

71. Carnitinebutyrobetaine antiporter periplasm (CRNt7pp)
   L Carnitine [periplasm] + gamma butyrobetaine [cytosol] => L Carnitine [cytosol] + gamma butyrobetaine [periplasm]
   Genes: ECW_m0040

72. cytosine transport in via proton symport periplasm (CSNt2pp)
   Cytosine [periplasm] + H+ [periplasm] => Cytosine [cytosol] + H+ [cytosol]
   Genes: ECW_m0414

73. crotonobetaine transport via ABC system periplasm (CTBTabcpp)
   ATP [cytosol] + crotonobetaine [periplasm] + H2O [cytosol] => ADP [cytosol] + crotonobetaine [cytosol] + H+ [cytosol] + Phosphate [cytosol]
   Genes: ECW_m2874 and ECW_m2875 and ECW_m2876

74. cronobetaine outward transport H antiport (CTBTt2rpp)
   crotonobetaine [periplasm] + H+ [periplasm] <=> crotonobetaine [cytosol] + H+ [cytosol]
   Genes: ECW_m4471

75. Cyanate transport via proton symport periplasm (CYNTt2pp)
   Cyanate CNO [periplasm] + H+ [periplasm] => Cyanate CNO [cytosol] + H+ [cytosol]
   Genes: ECW_m0419

76. D cysteine uptake via ABC system periplasm (CYSDabcpp)
   ATP [cytosol] + D Cysteine [periplasm] + H2O [cytosol] => ADP [cytosol] + D Cysteine [cytosol] + H+ [cytosol] + Phosphate [cytosol]

77. cytidine transport in via proton symport periplasm (CYTDt2pp)
   Cytidine [periplasm] + H+ [periplasm] => Cytidine [cytosol] + H+ [cytosol]
   Genes: ECW_m3222 or ECW_m2625

78. deoxyadenosine transport in via proton symport periplasm (DADNt2pp)
   Deoxyadenosine [periplasm] + H+ [periplasm] => Deoxyadenosine [cytosol] + H+ [cytosol]
   Genes: ECW_m2625 or ECW_m3222

79. D alanine transport in via proton symport periplasm (DALAt2pp)
   D Alanine [periplasm] + H+ [periplasm] => D Alanine [cytosol] + H+ [cytosol]
   Genes: ECW_m4572

80. M diaminopimelic acid ABC transport periplasm (DAPabcpp)
   meso 2 6 Diaminoheptanedioate [periplasm] + ATP [cytosol] + H2O [cytosol] => meso 2 6 Diaminoheptanedioate [cytosol] + ADP [cytosol] + H+ [cytosol] + Phosphate [cytosol]

81. deoxycytidine transport in via proton symport periplasm (DCYTt2pp)
   Deoxycytidine [periplasm] + H+ [periplasm] => Deoxycytidine [cytosol] + H+ [cytosol]
   Genes: ECW_m3222 or ECW_m2625

82. 2 dehydro 3 deoxy D gluconate transport via proton symport reversible periplasm (DDGLCNt2rpp)
   2 Dehydro 3 deoxy D gluconate [periplasm] + H+ [periplasm] <=> 2 Dehydro 3 deoxy D gluconate [cytosol] + H+ [cytosol]
   Genes: ECW_m4218

83. deoxyguanosine transport in via proton symport periplasm (DGSNt2pp)
   Deoxyguanosine [periplasm] + H+ [periplasm] => Deoxyguanosine [cytosol] + H+ [cytosol]
   Genes: ECW_m3222

84. Dihydroxyacetone transport via facilitated diffusion periplasm (DHAtpp)
   Dihydroxyacetone [periplasm] <=> Dihydroxyacetone [cytosol]

85. deoxyinosine transport in via proton symport periplasm (DINSt2pp)
   Deoxyinosine [periplasm] + H+ [periplasm] => Deoxyinosine [cytosol] + H+ [cytosol]
   Genes: ECW_m3222

86. D serine transport in via proton symport periplasm (DSERt2pp)
   H+ [periplasm] + D Serine [periplasm] => H+ [cytosol] + D Serine [cytosol]
   Genes: ECW_m4572

87. deoxyuridine transport in via proton symport periplasm (DURIt2pp)
   Deoxyuridine [periplasm] + H+ [periplasm] => Deoxyuridine [cytosol] + H+ [cytosol]
   Genes: ECW_m2625 or ECW_m3222

88. D lactate transport via proton symport periplasm (D_LACt2pp)
   H+ [periplasm] + D Lactate [periplasm] <=> H+ [cytosol] + D Lactate [cytosol]
   Genes: ECW_m3882 or ECW_m3240

89. ethanolamine transport in via proton symport (ETHAt2pp)
   Ethanolamine [periplasm] + H+ [periplasm] => Ethanolamine [cytosol] + H+ [cytosol]

90. ethanesulfonate transport via ABC system periplasm (ETHSO3abcpp)
   ATP [cytosol] + ethanesulfonate [periplasm] + H2O [cytosol] => ADP [cytosol] + ethanesulfonate [cytosol] + H+ [cytosol] + Phosphate [cytosol]
   Genes: ECW_m1046 and ECW_m1043 and ECW_m1044

91. ethanol reversible transport via proton symport periplasm (ETOHt2rpp)
   Ethanol [periplasm] + H+ [periplasm] <=> Ethanol [cytosol] + H+ [cytosol]

92. Fructose 6 phosphate transport via phosphate antiport periplasm (F6Pt6_2pp)
   D Fructose 6 phosphate [periplasm] + 2 Phosphate [cytosol] => D Fructose 6 phosphate [cytosol] + 2 Phosphate [periplasm]
   Genes: ECW_m3964

93. formaldehyde transport via diffusion periplasm (FALDtpp)
   Formaldehyde [periplasm] <=> Formaldehyde [cytosol]
   Genes: none (spontaneous)

94. enterochelin transport secretion (FEENTERtpp)
   Enterochelin [cytosol] + H+ [periplasm] => Enterochelin [periplasm] + H+ [cytosol]
   Genes: ECW_m0646

95. Fructoselysine transport via proton symport periplasm (FRULYSt2pp)
   fructoselysine [periplasm] + H+ [periplasm] => fructoselysine [cytosol] + H+ [cytosol]
   Genes: ECW_m3626

96. D fructuronate transport via proton symport reversible periplasm (FRUURt2rpp)
   D Fructuronate [periplasm] + H+ [periplasm] <=> D Fructuronate [cytosol] + H+ [cytosol]
   Genes: ECW_m4678

97. Fructose transport via PEPPyr PTS f6p generating periplasm (FRUpts2pp)
   D Fructose [periplasm] + Phosphoenolpyruvate [cytosol] => D Fructose 6 phosphate [cytosol] + Pyruvate [cytosol]
   Genes: ECW_m1987 and ECW_m1988 and ECW_m1989 and ECW_m2644 and ECW_m2645

98. D fructose transport via PEPPyr PTS periplasm (FRUptspp)
   D Fructose [periplasm] + Phosphoenolpyruvate [cytosol] => D Fructose 1 phosphate [cytosol] + Pyruvate [cytosol]
   Genes: ECW_m2368 and ECW_m2370 and ECW_m2644 and ECW_m2645

99. L fucose transport via proton symport periplasm (FUCtpp)
   L Fucose [periplasm] + H+ [periplasm] <=> L Fucose [cytosol] + H+ [cytosol]
   Genes: ECW_m3011

100. Fumarate transport via proton symport 2 H periplasm (FUMt2_2pp)
   Fumarate [periplasm] + 2 H+ [periplasm] => Fumarate [cytosol] + 2 H+ [cytosol]
   Genes: ECW_m3791

101. succinatefumarate antiporter periplasm (SUCFUMtpp)
   Fumarate [periplasm] + Succinate [cytosol] <=> Fumarate [cytosol] + Succinate [periplasm]
   Genes: ECW_m4483 or ECW_m0676 or ECW_m4499

102. succinate transport via proton symport 2 H periplasm (SUCCt2_2pp)
   2 H+ [periplasm] + Succinate [periplasm] => 2 H+ [cytosol] + Succinate [cytosol]
   Genes: ECW_m3791

103. Citrate transport via succinate antiport periplasm (CITt7pp)
   Citrate [periplasm] + Succinate [cytosol] => Citrate [cytosol] + Succinate [periplasm]
   Genes: ECW_m0667

104. Succintate transport via proton symport 3 H periplasm (SUCCt2_3pp)
   3 H+ [periplasm] + Succinate [periplasm] => 3 H+ [cytosol] + Succinate [cytosol]
   Genes: ECW_m4483 or ECW_m4499

105. succinate transport out via proton antiport periplasm (SUCCt3pp)
   H+ [periplasm] + Succinate [cytosol] => H+ [cytosol] + Succinate [periplasm]

106. Tartratesuccinate antiporter periplasm (TARTRt7pp)
   Succinate [cytosol] + L tartrate [periplasm] <=> Succinate [periplasm] + L tartrate [cytosol]
   Genes: ECW_m3330

107. Fumarate transport via proton symport 3 H periplasm (FUMt2_3pp)
   Fumarate [periplasm] + 3 H+ [periplasm] => Fumarate [cytosol] + 3 H+ [cytosol]
   Genes: ECW_m4499 or ECW_m4483 or ECW_m0676

108. sn glycerol 3 phosphocholine transport via ABC system periplasm (G3PCabcpp)
   ATP [cytosol] + sn Glycero 3 phosphocholine [periplasm] + H2O [cytosol] => ADP [cytosol] + sn Glycero 3 phosphocholine [cytosol] + H+ [cytosol] + Phosphate [cytosol]
   Genes: ECW_m3711 and ECW_m3712 and ECW_m3709 and ECW_m3710

109. sn glycerol 3 phosphoethanolamine transport via ABC system periplasm (G3PEabcpp)
   ATP [cytosol] + sn Glycero 3 phosphoethanolamine [periplasm] + H2O [cytosol] => ADP [cytosol] + sn Glycero 3 phosphoethanolamine [cytosol] + H+ [cytosol] + Phosphate [cytosol]
   Genes: ECW_m3711 and ECW_m3712 and ECW_m3709 and ECW_m3710

110. sn glycerol 3 phosphoglycerol transport via ABC system periplasm (G3PGabcpp)
   ATP [cytosol] + Glycerophosphoglycerol [periplasm] + H2O [cytosol] => ADP [cytosol] + Glycerophosphoglycerol [cytosol] + H+ [cytosol] + Phosphate [cytosol]
   Genes: ECW_m3711 and ECW_m3712 and ECW_m3709 and ECW_m3710

111. sn glycerol 3 phosphoethanolamine transport via ABC system periplasm (G3PIabcpp)
   ATP [cytosol] + sn Glycero 3 phospho 1 inositol [periplasm] + H2O [cytosol] => ADP [cytosol] + sn Glycero 3 phospho 1 inositol [cytosol] + H+ [cytosol] + Phosphate [cytosol]
   Genes: ECW_m3711 and ECW_m3712 and ECW_m3709 and ECW_m3710

112. sn glycerol 3 phosphoserine transport via ABC system periplasm (G3PSabcpp)
   ATP [cytosol] + Glycerophosphoserine [periplasm] + H2O [cytosol] => ADP [cytosol] + Glycerophosphoserine [cytosol] + H+ [cytosol] + Phosphate [cytosol]
   Genes: ECW_m3711 and ECW_m3712 and ECW_m3709 and ECW_m3710

113. Glucose 6 phosphate transport via phosphate antiport periplasm (G6Pt6_2pp)
   D Glucose 6 phosphate [periplasm] + 2 Phosphate [cytosol] => D Glucose 6 phosphate [cytosol] + 2 Phosphate [periplasm]
   Genes: ECW_m3964

114. L galactonate transport via proton symport periplasm (GALCTNLt2pp)
   L Galactonate [periplasm] + H+ [periplasm] => L Galactonate [cytosol] + H+ [cytosol]
   Genes: ECW_m4716

115. D galactonate transport via proton symport periplasm (GALCTNt2pp)
   D Galactonate [periplasm] + H+ [periplasm] => D Galactonate [cytosol] + H+ [cytosol]
   Genes: ECW_m3990

116. D galactarte transport via proton symport reversible periplasm (GALCTt2rpp)
   D Galactarate [periplasm] + H+ [periplasm] <=> D Galactarate [cytosol] + H+ [cytosol]
   Genes: ECW_m3395 or ECW_m2998

117. Galactitol transport via PEPPyr PTS periplasm (GALTptspp)
   Galactitol [periplasm] + Phosphoenolpyruvate [cytosol] => Galactitol 1 phosphate [cytosol] + Pyruvate [cytosol]
   Genes: ECW_m2295 and ECW_m2294 and ECW_m2293 and ECW_m2644 and ECW_m2645

118. D galacturonate transport via proton symport reversible periplasm (GALURt2rpp)
   D Galacturonate [periplasm] + H+ [periplasm] <=> D Galacturonate [cytosol] + H+ [cytosol]
   Genes: ECW_m3360

119. D galactose transport via ABC system periplasm (GALabcpp), EC 3.6.3.17
   ATP [cytosol] + D Galactose [periplasm] + H2O [cytosol] => ADP [cytosol] + D Galactose [cytosol] + H+ [cytosol] + Phosphate [cytosol]
   Genes: ECW_m2350 and ECW_m2351 and ECW_m2349

120. D galactose transport in via proton symport periplasm (GALt2pp)
   D Galactose [periplasm] + H+ [periplasm] => D Galactose [cytosol] + H+ [cytosol]
   Genes: ECW_m3201

121. D Glucosamine 6 phosphate transport via phosphate antiport periplasm (GAM6Pt6_2pp)
   D Glucosamine 6 phosphate [periplasm] + 2 Phosphate [cytosol] => D Glucosamine 6 phosphate [cytosol] + 2 Phosphate [periplasm]
   Genes: ECW_m3964

122. D glucosamine transport via PEPPyr PTS periplasm (GAMptspp)
   D Glucosamine [periplasm] + Phosphoenolpyruvate [cytosol] => D Glucosamine 6 phosphate [cytosol] + Pyruvate [cytosol]
   Genes: ECW_m1987 and ECW_m1988 and ECW_m1989 and ECW_m2644 and ECW_m2645

123. D gluconate transport via proton symport reversible periplasm (GLCNt2rpp)
   D Gluconate [periplasm] + H+ [periplasm] <=> D Gluconate [cytosol] + H+ [cytosol]
   Genes: ECW_m4678 or ECW_m3695 or ECW_m3673 or ECW_m4625

124. D glucarate transport via proton symport reversible periplasm (GLCRt2rpp)
   D Glucarate [periplasm] + H+ [periplasm] <=> D Glucarate [cytosol] + H+ [cytosol]
   Genes: ECW_m3395 or ECW_m2998

125. D glucuronate transport via proton symport reversible periplasm (GLCURt2rpp)
   D Glucuronate [periplasm] + H+ [periplasm] <=> D Glucuronate [cytosol] + H+ [cytosol]
   Genes: ECW_m4218 or ECW_m3360

126. D glucose transport via ABC system periplasm (GLCabcpp), EC 3.6.3.17
   ATP [cytosol] + D Glucose [periplasm] + H2O [cytosol] => ADP [cytosol] + D Glucose [cytosol] + H+ [cytosol] + Phosphate [cytosol]
   Genes: ECW_m2350 and ECW_m2351 and ECW_m2349

127. D glucose transport via PEPPyr PTS periplasm (GLCptspp)
   D Glucose [periplasm] + Phosphoenolpyruvate [cytosol] => D Glucose 6 phosphate [cytosol] + Pyruvate [cytosol]
   Genes: (ECW_m2646 and ECW_m1209 and ECW_m2644 and ECW_m2645) or (ECW_m1987 and ECW_m1988 and ECW_m1989 and ECW_m2644 and ECW_m2645) or (ECW_m2646 and ECW_m1787 and ECW_m2644 and ECW_m2645)

128. D glucose transport in via proton symport periplasm (GLCt2pp)
   D Glucose [periplasm] + H+ [periplasm] => D Glucose [cytosol] + H+ [cytosol]
   Genes: ECW_m3201

129. L glutamine transport via ABC system periplasm (GLNabcpp), EC 3.6.3.21
   ATP [cytosol] + L Glutamine [periplasm] + H2O [cytosol] => ADP [cytosol] + L Glutamine [cytosol] + H+ [cytosol] + Phosphate [cytosol]
   Genes: ECW_m0867 and ECW_m0866 and ECW_m0865

130. L glutamate transport via ABC system periplasm (GLUabcpp), EC 3.6.3.21
   ATP [cytosol] + L Glutamate [periplasm] + H2O [cytosol] => ADP [cytosol] + L Glutamate [cytosol] + H+ [cytosol] + Phosphate [cytosol]
   Genes: ECW_m0710 and ECW_m0708 and ECW_m0707 and ECW_m0706

131. 4 aminobutyrateglutamate antiport periplasm (GLUABUTt7pp)
   4 Aminobutanoate [cytosol] + L Glutamate [periplasm] <=> 4 Aminobutanoate [periplasm] + L Glutamate [cytosol]
   Genes: ECW_m1620

132. 4 aminobutyrate transport in via proton symport periplasm (ABUTt2pp)
   4 Aminobutanoate [periplasm] + H+ [periplasm] => 4 Aminobutanoate [cytosol] + H+ [cytosol]
   Genes: ECW_m2860

133. L glutamate transport via proton symport reversible periplasm (GLUt2rpp)
   L Glutamate [periplasm] + H+ [periplasm] <=> L Glutamate [cytosol] + H+ [cytosol]
   Genes: ECW_m4443

134. Naglutamate symport periplasm (GLUt4pp)
   L Glutamate [periplasm] + Sodium [periplasm] => L Glutamate [cytosol] + Sodium [cytosol]
   Genes: ECW_m3930

135. Glyceraldehyde facilitated diffusion periplasm (GLYALDtpp)
   D Glyceraldehyde [periplasm] <=> D Glyceraldehyde [cytosol]
   Genes: ECW_m4279

136. Glycine betaine transport via ABC system periplasm (GLYBabcpp)
   ATP [cytosol] + Glycine betaine [periplasm] + H2O [cytosol] => ADP [cytosol] + Glycine betaine [cytosol] + H+ [cytosol] + Phosphate [cytosol]
   Genes: ECW_m2330 and ECW_m2331 and ECW_m2332 and ECW_m2333

137. Glycine betaine transport via proton symport periplasm (GLYBt2pp)
   Glycine betaine [periplasm] + H+ [periplasm] => Glycine betaine [cytosol] + H+ [cytosol]
   Genes: ECW_m1970

138. sn Glycerol 3 phosphate transport via ABC system periplasm (GLYC3Pabcpp), EC 3.6.3.20
   ATP [cytosol] + Glycerol 3 phosphate [periplasm] + H2O [cytosol] => ADP [cytosol] + Glycerol 3 phosphate [cytosol] + H+ [cytosol] + Phosphate [cytosol]
   Genes: ECW_m3711 and ECW_m3712 and ECW_m3709 and ECW_m3710

139. Glycerol 3 phosphate phosphate antiporter periplasm (GLYC3Pt6pp)
   Glycerol 3 phosphate [periplasm] + Phosphate [cytosol] => Glycerol 3 phosphate [cytosol] + Phosphate [periplasm]
   Genes: ECW_m2434

140. D glycerate transport via proton symport reversible periplasm (GLYCAt2rpp)
   R Glycerate [periplasm] + H+ [periplasm] <=> R Glycerate [cytosol] + H+ [cytosol]
   Genes: ECW_m3395 or ECW_m2998

141. glycolate transport via proton symport reversible periplasm (GLYCLTt2rpp)
   Glycolate [periplasm] + H+ [periplasm] <=> Glycolate [cytosol] + H+ [cytosol]
   Genes: ECW_m3882 or ECW_m3240

142. glycolate transport via sodium symport periplasm (GLYCLTt4pp)
   Glycolate [periplasm] + Sodium [periplasm] => Glycolate [cytosol] + Sodium [cytosol]
   Genes: ECW_m4433

143. glycerol transport via channel periplasm (GLYCtpp)
   Glycerol [cytosol] <=> Glycerol [periplasm]
   Genes: ECW_m4279 (can also be spontaneous)

144. glycine transport in via proton symport periplasm (GLYt2pp)
   Glycine [periplasm] + H+ [periplasm] => Glycine [cytosol] + H+ [cytosol]
   Genes: ECW_m4572 or ECW_m1970

145. glycine transport in via sodium symport periplasm (GLYt4pp)
   Glycine [periplasm] + Sodium [periplasm] => Glycine [cytosol] + Sodium [cytosol]
   Genes: ECW_m0008

146. guanosine transport in via proton symport periplasm (GSNt2pp)
   Guanosine [periplasm] + H+ [periplasm] => Guanosine [cytosol] + H+ [cytosol]
   Genes: ECW_m3222

147. guanine transport in via proton symport periplasm (GUAt2pp)
   Guanine [periplasm] + H+ [periplasm] => Guanine [cytosol] + H+ [cytosol]
   Genes: ECW_m3931

148. Guanine transport via diffusion periplasm (GUAtpp)
   Guanine [periplasm] <=> Guanine [cytosol]

149. H2O transport via diffusion periplasm (H2Otpp)
   H2O [periplasm] <=> H2O [cytosol]
   Genes: ECW_m0984 (can also be spontaneous)

150. h2s transport periplasm (H2St1pp)
   Hydrogen sulfide [cytosol] => Hydrogen sulfide [periplasm]
   Genes: none (spontaneous)

151. hydrogen transport diffusion periplasm (H2tpp)
   H2 [periplasm] <=> H2 [cytosol]
   Genes: none (spontaneous)

152. 3 hydroxycinnamic acid transport via proton symport reversible periplasm (HCINNMt2rpp)
   3 hydroxycinnamic acid [periplasm] + H+ [periplasm] <=> 3 hydroxycinnamic acid [cytosol] + H+ [cytosol]
   Genes: ECW_m0431

153. L histidine transport via ABC system periplasm (HISabcpp), EC 3.6.3.21
   ATP [cytosol] + H2O [cytosol] + L Histidine [periplasm] => ADP [cytosol] + H+ [cytosol] + L Histidine [cytosol] + Phosphate [cytosol]
   Genes: ECW_m2498 and ECW_m2496 and ECW_m2495 and ECW_m2497

154. L histidine reversible transport via proton symport periplasm (HISt2rpp)
   H+ [periplasm] + L Histidine [periplasm] <=> H+ [cytosol] + L Histidine [cytosol]
   Genes: ECW_m0109

155. L homoserineserine efflux via proton symport (HOMt2pp)
   H+ [periplasm] + L Homoserine [cytosol] => H+ [cytosol] + L Homoserine [periplasm]
   Genes: ECW_m0869 or ECW_m4126